Text mining of the figure suggests these Homo sapiens genes: LCK, ZAP70, LAT, GRB2

Caption: Natural killer cell signaling pathway of MAIT cells in comparison with conventional T cells. IPA analysis of DEGs of MAIT cells in comparison with conventional T cells showed a functionally activated signal pathway of MAIT cells in association with the role of natural killer cell signaling. In MAIT cells, almost all NK cell-specific genes were downregulated. For example, CD94, NKG2D, and NKG2D are all downregulated significantly, indicating that MAIT cells are very different from NK cells.
Paper: Differences in the molecular signatures of mucosal-associated invariant T cells and conventional T cells. Daeui Park, et al. Sci Rep. 2019;9:7094. PMC6506535, F5
Pathway figure: Natural killer cell signaling pathway of MAIT cells in comparison with conventional T cells
